# PlexinA1-PlexinB1 complex

Organism: Mus musculus
Source: CORUM
Purification: two hybrid;  anti tag coimmunoprecipitation
Reference: PMID 12559962

Subunits (2):
- Plxna1 (plexin A1): Plexin-A1 
- Plxnb1 (plexin B1): Plexin-B1

Functions: transmembrane receptor protein tyrosine kinase signaling pathway; angiogenesis
